Organism: Malacoplasma penetrans (strain HF-2) (Mycoplasma penetrans)

Sub-pathway: AMP from ADP
Step 1 of 1: Adenylate kinase, gene adk (MYPE9970), UniProt Q8EUD3, EC 2.7.4.3
  AMP + ATP = 2 ADP [RHEA:12973]
  Location: Cytoplasm
  Function: Catalyzes the reversible transfer of the terminal phosphate group between ATP and AMP. Plays an important role in cellular energy homeostasis and in adenine nucleotide metabolism.
  Evidence for the pathway: by sequence model

Sub-pathway: AMP from adenine
Step 1 of 1: Adenine phosphoribosyltransferase, gene apt (MYPE10230), UniProt Q8EUA8, EC 2.4.2.7
  AMP + diphosphate = 5-phospho-alpha-D-ribose 1-diphosphate + adenine [RHEA:16609]
  Location: Cytoplasm
  Function: Catalyzes a salvage reaction resulting in the formation of AMP, that is energically less costly than de novo synthesis.
  Evidence for the pathway: by sequence model

Pathway: AMP biosynthesis via salvage pathway (purine metabolism) in Malacoplasma penetrans (strain HF-2) (Mycoplasma penetrans).
